Amino sugar and nucleotide sugar metabolism in Corynebacterium striatum
Subsystem of iCstr1197FB23 (BioModels MODEL2304270003), a genome-scale metabolic model of Corynebacterium striatum. It holds 13 reactions and 14 genes.

1. Galactokinase (GALKr), EC 2.7.1.6
   ATP + D-Galactose <-> ADP + Alpha-D-Galactose 1-phosphate + H+  (default)
   Genes: I6J27_13125

2. Galactose 1 phosphate uridylyltransferase (GALT), EC 2.7.7.10, 2.7.7.64
   Alpha-D-Galactose 1-phosphate + H+ + UTP <-> Diphosphate + UDPgalactose  (default)
   Genes: I6J27_07975 or I6J27_13130

3. UDPglucose 4-epimerase (UDPG4E), EC 5.1.3.2
   UDPglucose <-> UDPgalactose  (default)
   Genes: I6J27_08360

4. UDPglucose--hexose-1-phosphate uridylyltransferase (UGLT), EC 2.7.7.12
   Alpha-D-Galactose 1-phosphate + UDPglucose <-> D-Glucose 1-phosphate + UDPgalactose  (default)
   Genes: I6J27_13130

5. UTP-glucose-1-phosphate uridylyltransferase (irreversible) (GALUi), EC 2.7.7.64, 2.7.7.9
   D-Glucose 1-phosphate + H+ + UTP -> Diphosphate + UDPglucose  (default)
   Genes: I6J27_11830

6. Glucose-1-phosphate adenylyltransferase (GLGC), EC 2.7.7.27
   ATP + D-Glucose 1-phosphate + H+ -> ADPglucose + Diphosphate  (default)
   Genes: I6J27_11035

7. Mannose 1 phosphate guanylyltransferase (MAN1PT), EC 2.7.7.13
   GTP + H+ + D-Mannose 1-phosphate -> GDP-D-mannose + Diphosphate  (default)
   Genes: I6J27_12705

8. Mannose-1-phosphate guanylyltransferase (GDP) (MAN1PT2), EC 2.7.7.22
   GDP + H+ + D-Mannose 1-phosphate -> GDP-D-mannose + Phosphate  (default)
   Genes: I6J27_12705

9. Phosphoglucosamine mutase (PGAMT), EC 5.4.2.10
   D-Glucosamine 1-phosphate <-> D-Glucosamine 6-phosphate  (default)
   Genes: I6J27_00040

10. Phosphomannomutase (PMANM), EC 5.4.2.8
   D-Mannose 1-phosphate <-> D-Mannose 6-phosphate  (default)
   Genes: I6J27_12680 or I6J27_06865

11. Mannose-6-phosphate isomerase (MAN6PI), EC 5.3.1.8
   D-Mannose 6-phosphate <-> D-Fructose 6-phosphate  (default)
   Genes: I6J27_12640

12. UDP-N-acetylglucosamine 1-carboxyvinyltransferase (UAGCVT), EC 2.5.1.7
   Phosphoenolpyruvate + UDP-N-acetyl-D-glucosamine -> Phosphate + UDP-N-acetyl-3-O-(1-carboxyvinyl)-D-glucosamine  (default)
   Genes: I6J27_05410

13. UDP-N-acetylenolpyruvoylglucosamine reductase (UAPGR), EC 1.3.1.98
   H+ + NADPH + UDP-N-acetyl-3-O-(1-carboxyvinyl)-D-glucosamine -> NADP+ + UDP-N-acetylmuramate  (default)
   Genes: I6J27_10950 or I6J27_01190

Genes: I6J27_13125, I6J27_07975, I6J27_13130, I6J27_11830, I6J27_11035, I6J27_12705, I6J27_12640, I6J27_00040, I6J27_12680, I6J27_06865, I6J27_05410, I6J27_10950, I6J27_01190, I6J27_08360